SYVN1
Type: protein
Organism: Homo sapiens
Identifier: Q86TM6
Protein name: E3 ubiquitin-protein ligase synoviolin

Curated causal relations that act on it:
- FAM8A1 (Protein FAM8A1) up-regulates the activity of SYVN1 by binding.
  Evidence (PMID 28827405; Homo sapiens, HEK-293 cell): FAM8A1 enhances binding of Herp to Hrd1, an interaction that is required for ERAD. Our findings support a model of Hrd1 complex formation, where the Hrd1 cytoplasmic domain and FAM8A1 have a central role in the assembly and activity of this ERAD machinery. A conserved Hrd1 cytoplasmic domain interacts with FAM8A1 and Herp
- UBE2G2 (Ubiquitin-conjugating enzyme E2 G2) up-regulates the activity of SYVN1 by ubiquitination.
  Evidence (PMID 14593114; Mus musculus, NIH-3T3 cell): We show that human HRD1 is a non-glycosylated, stable ER protein with a cytosolic RING-H2 finger domain. In the presence of the ubiquitin-conjugating enzyme UBC7, the RING-H2 finger has in vitro ubiquitination activity for Lys(48)-specific polyubiquitin linkage, suggesting that human HRD1 is an E3 ubiquitin ligase involved in protein degradation.
- Ub:E2 (complex: E2 conjugating enzyme, Ubiquitin) up-regulates the activity of SYVN1 by ubiquitination.
  Evidence (PMID 34199813; Homo sapiens): The ubiquitination process is mediated sequentially by three classes of enzymes consisting of a Ub-activating enzyme E1, a Ub-conjugating enzyme E2, and a Ub ligase E3. Ub is first activated by E1 in an adenosine 5′-triphosphate (ATP)-dependent manner t